An enzyme

[Reaction]
  [protein]-L-tryptophan + O2 = [protein]-N-formyl-L-kynurenine

[Reactions in KEGG]
  Peptide tryptophan + Oxygen <=> Peptide formylkynurenine (R04032)

[Substrates]
  [protein]-L-tryptophan; O2

[Products]
  [protein]-N-formyl-L-kynurenine

Name of this enzyme: peptide-tryptophan 2,3-dioxygenase
EC 1.13.11.26
Class: Oxidoreductases > Acting on single donors with incorporation of molecular oxygen (oxygenases) > With incorporation of two atoms of oxygen
Systematic name: [protein]-L-tryptophan:oxygen 2,3-oxidoreductase (ring-opening)
Also called: pyrrolooxygenase; peptidyltryptophan 2,3-dioxygenase; tryptophan pyrrolooxygenase; [protein]-L-tryptophan:oxygen 2,3-oxidoreductase (decyclizing)

[Comment]
  Also acts on tryptophan.

[History]
  EC 1.13.11.26 created 1972, modified 2011

[References]
  Frydman RB et al. Pyrrolooxygenase: its action on tryptophan-containing enzymes and peptides. Biochim Biophys Acta 284:80-9 (1972) PMID:4403729
  Camoretti-Mercado B and Frydman RB. Separation of tryptophan pyrrolooxygenase into three molecular forms. A study of  their substrate specificities using tryptophyl-containing peptides and proteins. Eur J Biochem 156:317-25 (1986) PMID:3699018
